An enzyme

## Reaction
Strict requirement for an Asp residue at positions P1 and P4. It has a preferred cleavage sequence of Asp-Xaa-Xaa-Asp! with a hydrophobic amino-acid residue at P2 and a hydrophilic amino-acid residue at P3, although Val or Ala are also accepted at this position

This enzyme is caspase-3.
EC 3.4.22.56
Class: Hydrolases > Acting on peptide bonds (peptidases) > Cysteine endopeptidases
Also called: CPP32; apopain; yama protein

## Comment
Caspase-3 is an effector/executioner caspase, as are caspase-6 (EC 3.4.22.59) and caspase-7 (EC 3.4.22.60) [5]. These caspases are responsible for the proteolysis of the majority of cellular polypeptides [e.g. poly(ADP-ribose) polymerase (PARP)], which leads to the apoptotic phenotype [3,5]. Procaspase-3 can be activated by caspase-1 (EC 3.4.22.36), caspase-8 (EC 3.4.22.61), caspase-9 (EC 3.4.22.62) and caspase-10 (EC 3.4.22.63) as well as by the serine protease granzyme B [1]. Caspase-3 can activate procaspase-2 (EC 3.4.22.55) [2]. Activation occurs by inter-domain cleavage followed by removal of the N-terminal prodomain [6]. Although Asp-Glu-(Val/Ile)-Asp is thought to be the preferred cleavage sequence, the enzyme can accommodate different residues at P2 and P3 of the substrate [4]. Like caspase-2, a hydrophobic residue at P5 of caspase-3 leads to more efficient hydrolysis, e.g. (Val/Leu)-Asp-Val-Ala-Asp! is a better substrate than Asp-Val-Ala-Asp! . This is not the case for caspase-7 [4]. Belongs in peptidase family C14.

## Orthologs
caspase 3 (CASP3, K02187): human CASP3

## History
EC 3.4.22.56 created 2007

## References
Krebs JF et al. Heavy membrane-associated caspase 3: identification, isolation, and characterization. Biochemistry 39:16056-63 (2000) PMID:11123933
Li H et al. Activation of caspase-2 in apoptosis. J Biol Chem 272:21010-7 (1997) PMID:9261102
Nicholson D and Thornberry NA. Caspase-3 and caspase-7. In: Barrett AJ, Rawlings ND, Woessner JF (eds). Handbook of Proteolytic Enzymes. 2nd ed. London: Elsevier; 2004. p. 1298-1302.
Fang B et al. Structural and kinetic analysis of caspase-3 reveals role for s5 binding site in substrate recognition. J Mol Biol 360:654-66 (2006) PMID:16781734
Chang HY and Yang X. Proteases for cell suicide: functions and regulation of caspases. Microbiol Mol Biol Rev 64:821-46 (2000) PMID:11104820
Martin SJ et al. The cytotoxic cell protease granzyme B initiates apoptosis in a cell-free system by proteolytic processing and activation of the ICE/CED-3 family protease, CPP32, via a novel two-step mechanism. EMBO J 15:2407-16 (1996) PMID:8665848
